Diap1: innate immunity interactions
Curated in InnateDB. Organism: Mus musculus.

Diap1 interacts with Tal1 (physical association; Diap1 dna). chromatin immunoprecipitation assay, hematopoietic progenitor cell, hematopoietic cell line, PMID 19346495